MNXR112737: R09306

Reaction: NADP(+) (MNXM5) + (S)-Chiral alcohol (MNXM6562) = NADPH (MNXM738702) + Octaketide bicyclic intermediate (MNXM91671)
Not balanced or not checked.
Compounds:
- NADP(+) (MNXM5; chebi:58349), C21H25N7O17P3, charge -3, SMILES NC(=O)C1=CC=C[N+]([C@@H]2O[C@H](COP(=O)([O-])OP(=O)([O-])OC[C@H]3O[C@@H](N4C=NC5=C4N=CN=C5N)[C@H](OP(=O)([O-])[O-])[C@@H]3O)[C@@H](O)[C@H]2O)=C1
- (S)-Chiral alcohol (MNXM6562; chebi:81700), C16H16O6, charge 0, SMILES CC(=O)C1=C(C[C@H](O)CC(=O)O)CC2=CC=CC(O)=C2C1=O
- NADPH (MNXM738702; chebi:57783), C21H26N7O17P3, charge -4, SMILES NC(=O)C1=CN([C@@H]2O[C@H](COP(=O)([O-])OP(=O)([O-])OC[C@H]3O[C@@H](N4C=NC5=C4N=CN=C5N)[C@H](OP(=O)([O-])[O-])[C@@H]3O)[C@@H](O)[C@H]2O)C=CC1
- Octaketide bicyclic intermediate (MNXM91671; chebi:81699), C16H13O5*, charge 0, SMILES [*]C(=O)CC(=O)CC1=C(C(C)=O)C(=O)C2=C(O)C=CC=C2C1
EC numbers: 1.1.1.-

The same reaction in each source database:
- KEGG R09306: Octaketide bicyclic intermediate + NADPH + H+ <=> (S)-Chiral alcohol + NADP+
- ModelSEED rxn16155 (R09306): NADPH + H+ + Octaketide bicyclic intermediate = NADP + (S)-Chiral alcohol
